Candidate Homo sapiens genes, from OCR of the figure and alias matching: STAT3, STAT1, JAK3, JAK1

Caption: B-cell apoptosis. IL-21 can also induce apoptosis of B-cells when activated by LPS, TLRs, CpG, anti-IgM, or IL-4 in the absence of T-cell signals. In the absence of such molecules, the balance between STAT1 and STAT3 regulates B-cell apoptosis via the IL-21 signaling pathway. STAT1 induces cell death, while, conversely, STAT3 exerts an anti-apoptotic effect. Bim also plays an apoptotic role and BCL-XL an anti-apoptotic role.
Paper: The Biological Effects of IL-21 Signaling on B-Cell-Mediated Responses in Organ Transplantation. Yongkang Wu, et al. Front Immunol. 2016;7:319. PMC4994014, F5
Pathway figure: B-cell apoptosis
